iRC1080: Inositol phosphate metabolism
Organism: Chlamydomonas reinhardtii
26 reactions and 13 genes.

1. Inositol 1 4 5 triphosphate 6 kinase  nucleus
   ATP + 1D myo Inositol 1 4 5 trisphosphate -> ADP + H+ + 1D myo Inositol 1 4 5 6 tetrakisphosphate  (nucleus)
   Genes: CRv4_Au5_s12_g4174_t1

2. ATP:1D-myo-Inositol 1,4,5,6-tetrakisphosphate phosphotransferase, nucleus
   ATP + H+ + 1D myo Inositol 1 4 5 6 tetrakisphosphate -> ADP + 1D myo Inositol 1 3 4 5 6 pentakisphosphate C6H7O21P5  (nucleus)
   Genes: CRv4_Au5_s12_g4174_t1

3. D-myo-Inositol-3,4-bisphosphate 4-phosphohydrolase, nucleus, EC 3.1.3.66
   H2O + 1D-myo-Inositol 3,4-bisphosphate -> 1D-myo-Inositol 3-phosphate + Phosphate  (nucleus)
   Genes: CRv4_Au5_s17_g7885_t1

4. Inositol-tetrakisphosphate 1-kinase
   ATP + H+ + 1D-myo-Inositol 3,4,5,6-tetrakisphosphate -> ADP + 1D myo Inositol 1 3 4 5 6 pentakisphosphate C6H7O21P5  (cytosol)
   Genes: CRv4_Au5_s1_g1337_t1

5. Inositol-pentakisphosphate 2-kinase
   ATP + H+ + 1D myo Inositol 1 3 4 5 6 pentakisphosphate C6H7O21P5 -> ADP + Myo-Inositol hexakisphosphate  (cytosol)
   Genes: CRv4_Au5_s4_g11857_t1

6. Myo-inositol-hexakisphosphate 4-phosphohydrolase, EC 3.1.3.62, 3.1.3.26
   H2O + Myo-Inositol hexakisphosphate -> 2 H+ + Inositol 1,2,3,5,6-pentakisphosphate + Phosphate  (cytosol)
   Genes: CRv4_Au5_s13_g4437_t1

7. D-myo-Inositol 1,3,4,5-tetrakisphosphate 5-phosphohydrolase, nucleus
   H2O + 1D myo Inositol 1 3 4 5 tetrakisphosphate -> 1D-myo-Inositol 1,3,4-trisphosphate + Phosphate  (nucleus)
   Genes: CRv4_Au5_s7_g14478_t1

8. Myo-inositol 1-phosphatase, EC 3.1.3.25
   H2O + 1D-myo-Inositol 1-phosphate -> Myo-Inositol + Phosphate  (cytosol)
   Genes: CRv4_Au5_s13_g5028_t1 or CRv4_Au5_s2_g8520_t1 or CRv4_Au5_s2_g8992_t1

9. Myo-Inositol:oxygen oxidoreductase, EC 1.13.99.1
   Myo-Inositol + O2 -> D-Glucuronate + H2O + H+  (cytosol)
   Genes: CRv4_Au5_s1_g1489_t1

10. Myo-inositol-3-phosphate synthase (g6p-A)
   Alpha-D-glucose 6 phosphate -> 1D-myo-Inositol 3-phosphate  (cytosol)
   Genes: CRv4_Au5_s3_g10751_t1

11. 1D-myo-Inositol 3-phosphate phosphohydrolase, EC 3.1.3.25
   H2O + 1D-myo-Inositol 3-phosphate -> Myo-Inositol + Phosphate  (cytosol)
   Genes: CRv4_Au5_s13_g5028_t1 or CRv4_Au5_s2_g8520_t1 or CRv4_Au5_s2_g8992_t1

12. Myo-inositol-3-phosphate synthase (g6p-B), EC 5.5.1.4
   Beta D glucose 6 phosphate -> 1D-myo-Inositol 3-phosphate  (cytosol)
   Genes: CRv4_Au5_s3_g10751_t1

13. D-myo-Inositol-1,4,5-trisphosphate 5-phosphohydrolase, nucleus
   H2O + 1D myo Inositol 1 4 5 trisphosphate -> 1D-myo-Inositol 1,4-bisphosphate + Phosphate  (nucleus)
   Genes: CRv4_Au5_s7_g14478_t1

14. Methylmalonate-semialdehyde dehydrogenase (acylating), EC 1.2.1.18, 1.2.1.27
   CoA + Malonate semialdehyde + NAD+ -> Acetyl-CoA + CO2 + NADH  (mitochondria)
   Genes: CRv4_Au5_s16_g6565_t1

15. ATP:1D-myo-inositol-1,3,4-trisphosphate 6-phosphotransferase, EC 2.7.1.159
   ATP + 1D-myo-Inositol 1,3,4-trisphosphate -> ADP + H+ + 1D-myo-Inositol 1,3,4,6-tetrakisphosphate  (cytosol)
   Genes: CRv4_Au5_s1_g1337_t1

16. Inositol-tetrakisphosphate 5-kinase
   ATP + H+ + 1D-myo-Inositol 1,3,4,6-tetrakisphosphate -> ADP + 1D myo Inositol 1 3 4 5 6 pentakisphosphate C6H7O21P5  (cytosol)
   Genes: CRv4_Au5_s12_g4174_t1

17. ATP:1D-myo-Inositol 1,4,5,6-tetrakisphosphate phosphotransferase
   ATP + H+ + 1D myo Inositol 1 4 5 6 tetrakisphosphate -> ADP + 1D myo Inositol 1 3 4 5 6 pentakisphosphate C6H7O21P5  (cytosol)
   Genes: CRv4_Au5_s12_g4174_t1

18. ATP:1D-myo-inositol-1,4,5-trisphosphate 6-phosphotransferase
   ATP + 1D myo Inositol 1 4 5 trisphosphate -> ADP + H+ + 1D myo Inositol 1 4 5 6 tetrakisphosphate  (cytosol)
   Genes: CRv4_Au5_s12_g4174_t1

19. D-myo-Inositol-3,4-bisphosphate 4-phosphohydrolase, EC 3.1.3.66
   H2O + 1D-myo-Inositol 3,4-bisphosphate -> 1D-myo-Inositol 3-phosphate + Phosphate  (cytosol)
   Genes: CRv4_Au5_s17_g7885_t1

20. D-myo-Inositol 1,3,4,5-tetrakisphosphate 5-phosphohydrolase
   H2O + 1D myo Inositol 1 3 4 5 tetrakisphosphate -> 1D-myo-Inositol 1,3,4-trisphosphate + Phosphate  (cytosol)
   Genes: CRv4_Au5_s7_g14478_t1

21. Inositol-tetrakisphosphate 1-kinase
   ATP + 1D-myo-Inositol 1,3,4-trisphosphate -> ADP + H+ + 1D myo Inositol 1 3 4 5 tetrakisphosphate  (cytosol)
   Genes: CRv4_Au5_s1_g1337_t1

22. D-myo-Inositol 1,3,4,5-tetrakisphosphate 3-phosphohydrolase
   H2O + 1D myo Inositol 1 3 4 5 tetrakisphosphate -> 1D myo Inositol 1 4 5 trisphosphate + Phosphate  (cytosol)
   Genes: CRv4_Au5_s13_g4437_t1

23. D-myo-Inositol-1,4,5-trisphosphate 5-phosphohydrolase
   H2O + 1D myo Inositol 1 4 5 trisphosphate -> 1D-myo-Inositol 1,4-bisphosphate + Phosphate  (cytosol)
   Genes: CRv4_Au5_s7_g14478_t1

24. D-myo-Inositol-1,4-bisphosphate 1-phosphohydrolase, EC 3.1.3.57
   H2O + 1D-myo-Inositol 1,4-bisphosphate -> 1D-myo-Inositol 4-phosphate + Phosphate  (cytosol)
   Genes: CRv4_Au5_s1_g1576_t1

25. 1D-myo-Inositol 4-phosphate phosphohydrolase, EC 3.1.3.25
   H2O + 1D-myo-Inositol 4-phosphate -> Myo-Inositol + Phosphate  (cytosol)
   Genes: CRv4_Au5_s13_g5028_t1 or CRv4_Au5_s2_g8520_t1 or CRv4_Au5_s2_g8992_t1

26. D-myo-Inositol 1,3,4-trisphosphate 1-phosphohydrolase, EC 3.1.3.57
   H2O + 1D-myo-Inositol 1,3,4-trisphosphate -> 1D-myo-Inositol 3,4-bisphosphate + Phosphate  (cytosol)
   Genes: CRv4_Au5_s1_g1576_t1

Genes: CRv4_Au5_s1_g1337_t1, CRv4_Au5_s12_g4174_t1, CRv4_Au5_s17_g7885_t1, CRv4_Au5_s4_g11857_t1, CRv4_Au5_s7_g14478_t1, CRv4_Au5_s1_g1576_t1, CRv4_Au5_s13_g5028_t1, CRv4_Au5_s2_g8520_t1, CRv4_Au5_s2_g8992_t1, CRv4_Au5_s3_g10751_t1, CRv4_Au5_s13_g4437_t1, CRv4_Au5_s1_g1489_t1, CRv4_Au5_s16_g6565_t1